hemeA (cpd11312) in ModelSEED biochemistry

formula C49H54FeN4O6, charge -2, mass 850.0; SMILES C=CC1=C(C)C2=NC1=Cc1c(C)c(CCC(=O)[O-])c3[n]1[Fe][n]1c(c(C)c(C(O)CC/C=C(\C)CC/C=C(\C)CCC=C(C)C)c1=C2)=CC1=NC(=C3)C(CCC(=O)[O-])=C1C=O; InChIKey ZZIQSOSBXOSWEE-OKDGQMALSA-M

Synonyms: Heme A

KEGG C15670; BiGG hemeA

Formed in:
- hemeO <=> hemeA (rxn05121)
- O2 + hemeO <=> H2O + hemeA (rxn10048)
- H2O + hemeO <=> 4 H+ + hemeA (rxn12825)
- NADH + O2 + hemeO => H2O + NAD + H+ + hemeA (rxn13311)